Type: protein
Organism: Homo sapiens

Curated causal relations that act on it:
- HIF-1 complex (complex: ARNT, HIF1A) increases the expression of [this protein] by transcriptional regulation.
  Evidence (PMID 27692180; Homo sapiens): HIF-1 promotes glycolysis by transcriptionally upregulating GLUT1, GLUT3, HK1, and HK2. HIF-1 also suppresses oxidative phosphorylation by the upregulation of gene expression of BNIP3, [this protein], LDHA, and PDK1. In addition, HIF-1 can inhibit apoptosis by suppressing the expression of BID.

Regulated entity: BNIP3L
Identifier: O60238
Protein name: BCL2/adenovirus E1B 19 kDa protein-interacting protein 3-like